Organism: Homo sapiens

Regulation collected from pathway and interaction resources:
1. CD55 (Complement decay-accelerating factor) acts on [this gene product] [CellTalkDB, Fantom5, STRING, iTALK; PMID 9064337]
2. ITGAV+ITGB1 complex acts on [this gene product] [CellChatDB, CellPhoneDB; PMID 31462748]
3. ITGAV+ITGB3 complex acts on [this gene product] [CellChatDB, CellPhoneDB; PMID 31462748]
4. THY1 (Thy-1 membrane glycoprotein) acts on [this gene product] [CellChatDB, CellPhoneDB; PMID 31462748]

Intercellular roles and location: adhesion, cell adhesion, cell surface, extracellular, intracellular, matrix adhesion, plasma membrane, plasma membrane transmembrane, receptor, transmembrane

Target: ADGRE2
Identifier: Q9UHX3
Protein name: Adhesion G protein-coupled receptor E2